Model for Fluphenazine-induced hypoxia-specific cell death by potentiating the pro-apoptotic path of cellular stress-response pathways
Functional inhibition of acid sphingomyelinase by Fluphenazine triggers hypoxia-specific tumor cell death. Saskia Klutzny, et al. Cell Death Dis. 2017 Mar;8(3):e2709. PMC5386533, F7

Model for Fluphenazine-induced hypoxia-specific cell death by potentiating the pro-apoptotic path of cellular stress-response pathways. Fluphenazine impairs lysosomal functions by interfering with ASMase activity. Sphingolipid accumulation induces ATF4 and CHOP. Incubation under hypoxia induces additional stress response and additionally activates HIF1 transcriptional activity. Both transcription factors, ATF4 and HIF1, express pro-survival as well as pro-apoptotic genes that must be balanced to determine cellular fate depending on the amount of stress received. Together, Fluphenazine and hypoxia treatment shift the cells' stress response toward apoptosis and cell death. However, either of these treatments alone is not sufficient to induce cell death and favors the pro-survival stress-response pathway. FP, Fluphenazine; C, ceramide; ASMase, acid sphingomyelinase; ER, endoplasmic reticulum, SM, sphingomyelin

Automatic matches of the figure's words to Homo sapiens gene names (unchecked): ATF4, HIF1A, ARNT
